A KEGG ortholog group

[Reactions catalysed]
- L-Allothreonine <=> Glycine + Acetaldehyde (R06171)

[Pathways]
- Glycine, serine and threonine metabolism (map00260)
- Metabolic pathways (map01100)

[Functional classification]
- Enzymes > 4. Lyases > 4.1  Carbon-carbon lyases > 4.1.2  Aldehyde-lyases > 4.1.2.49  this ortholog

The ortholog described above: L-allo-threonine aldolase
KEGG ortholog K20801
Symbol: ltaA
EC: 4.1.2.49

[Cross-references]
- COG: COG2008

[References]
- Kataoka M et al. Purification and characterization of L-allo-threonine aldolase from Aeromonas jandaei DK-39. FEMS Microbiol Lett 151:245-8 (1997) PMID:9228760
